Magi2: innate immunity interactions
Curated in InnateDB. Organism: Mus musculus.

- Magi2 interacts with Acvr2a (physical association). two hybrid, PMID 16648306; two hybrid, PMID 11451568; affinity chromatography technology, PMID 10681527